Pentamidine
Rattus norvegicus, Comparative Toxicogenomics Database, MeSH D010419

Effects on cell and tissue processes:
- Pentamidine inhibits the reaction [Norepinephrine results in increased regulation of blood pressure], in Blood Vessels (PMID 6150720)
- Pentamidine results in decreased regulation of blood pressure, in Blood Vessels (PMID 6150720)
